Reaction catalysed:
- (2S)-flavan-4-ol + NADP(+) = (2S)-flavanone + NADPH + H(+)
Rhea reactions: (2S)-flavan-4-ol + NADP(+) = (2S)-flavanone + NADPH + H(+) (RHEA:11228)
Pathways recorded on its proteins:
- Pigment biosynthesis; anthocyanin biosynthesis (11)

Swiss-Prot proteins (13 in 13 organisms):
- Antirrhinum majus (Garden snapdragon): DFRA (P14721)
- Arabidopsis thaliana (Mouse-ear cress): DFRA (P51102)
- Callistephus chinensis (China aster) (Callistemma chinense): F (P51103)
- Dianthus caryophyllus (Carnation) (Clove pink): A (P51104)
- Gerbera hybrida (Daisy): DFR (P51105)
- Hordeum vulgare (Barley): ANT18 (P51106)
- Malus domestica (Apple) (Pyrus malus): DFR (Q9XES5)
- Medicago sativa (Alfalfa): DFR1 (P51109)
- Petunia hybrida (Petunia): DFRA (P14720)
- Pyrus communis (Pear) (Pyrus domestica): DFR (Q84KP0)
- Solanum lycopersicum (Tomato) (Lycopersicon esculentum): P51107
- Vitis vinifera (Grape): DFR (P51110)
- Zea mays (Maize): A1 (P51108)

This is EC 1.1.1.234, flavanone 4-reductase.
Class: Oxidoreductases (EC 1.-.-.-) > Acting on the CH-OH group of donors (EC 1.1.-.-) > With NAD(+) or NADP(+) as acceptor (EC 1.1.1.-)
Comments:
- Involved in the biosynthesis of 3-deoxyanthocyanidins from flavanones such as naringenin or eriodictyol.
